Reaction: H2O + Glycocholate <-> Glycine + 3alpha,7alpha,12alpha-Trihydroxy-5beta-cholanate (SABIO-RK)

Clostridium perfringens: choloylglycine hydrolase (EC 3.5.1.24), cbh (P54965). Source: Purification and characterization of bile salt hydrolase from Clostridium perfringens (PMID 2903208).
  - H2O + Glycocholate => 3alpha,7alpha,12alpha-Trihydroxy-5beta-cholanate + Glycine; rate law Michaelis-Menten; pH 6, 37 °C; Vmax 1.783e-06 mol s^-1 g^-1, concentration(unknown compound) 0.01 mg/ml, concentration(Glycocholate) 0 to 0.008 M, Km(Glycocholate) 0.0005 M